Fe(II)-dependent, uridine-5′-monophosphate Alpha-ketoglutarate dioxygenases in the synthesis of 5′-modified nucleosides
Fe(II)-dependent, uridine-5′-monophosphate α-ketoglutarate dioxygenases in the synthesis of 5′-modified nucleosides. Zhaoyong Yang, et al. Methods Enzymol. ;516:10.1016/B978-0-12-394291-3.00031-9. PMC3831618, F2

Enzymes annotated in bold have been functionally characterized. The hypothetical intermediate from the LipL-catalyzed reaction is based on the hydroxylation mechanism established for TauD.

Automatic matches of the figure's words to Homo sapiens gene names (unchecked): HP, LIPK, LIPN
